DNA (cpd11461) in ModelSEED biochemistry

formula C15H23O13P2R3, charge -2, mass 476.0

Synonyms: (Deoxyribonucleotide)m; (Deoxyribonucleotide)n; (Deoxyribonucleotide)n+m; DNA(n+1); DNAn; DNAn+1; Deoxyribonucleic acid

KEGG C00039; BiGG dna

Formed in:
- 0.884 dATP + 0.6692 dGTP + 0.6684 dCTP + 0.8807 TTP <=> 3.1023 PPi + DNA (rxn05294)
- dATP + Depurinated DNA <=> Deoxyribose triphosphate + DNA (rxn06519, EC 2.6.99.1)
- dGTP + Depurinated DNA <=> Deoxyribose triphosphate + DNA (rxn07226, EC 2.6.99.1)
- 337.2 ATP + 17.7 dCMP + 32.3 dAMP + 17.7 dGMP + 32.3 dTMP <=> 337.2 ADP + 337.2 Phosphate + 100 DNA (rxn11296)
- 1.37 ATP + 0.298 dATP + 0.202 dGTP + 0.202 dCTP + 0.298 TTP <=> 1.37 ADP + 1.37 Phosphate + PPi + 0.3087 DNA (rxn12360)
- Deoxynucleoside triphosphate <=> PPi + DNA (rxn15041, EC 2.7.7.31, 2.7.7.49)
- ATP + DNA 5'-phosphate <=> PPi + AMP + DNA (rxn15042, EC 6.5.1.1)
- NAD + DNA 5'-phosphate <=> AMP + Nicotinamide ribonucleotide + DNA (rxn15043, EC 6.5.1.2)
- DNA [inside] <=> DNA [outside] (rxn39170)
- Deoxynucleoside triphosphate + DNA(N) <=> PPi + DNA (rxn49481)
Consumed in:
- S-Adenosyl-L-methionine + DNA <=> S-Adenosyl-homocysteine + DNA 5-methylcytosine (rxn05821, EC 2.1.1.37)
- S-Adenosyl-L-methionine + DNA <=> S-Adenosyl-homocysteine + 5-Methylcytosine-DNA (rxn27832, EC 2.1.1.37)